3-carboxy-8-(methylsulfanyl)-2-oxooctanoate (cpd35122) in ModelSEED biochemistry

formula C10H14O5S, charge -2, mass 246.278; SMILES CSCCCCCC(C(=O)[O-])C(=O)C(=O)[O-]; InChIKey YOBCOUZBIFVTFN-UHFFFAOYSA-L

Synonyms: 3-carboxy-8-(methylthio)-2-oxooctanoate

MetaCyc CPD-19489

Formed in:
- NAD + 3-(5'-Methylthio)pentylmalate <=> NADH + H+ + 3-carboxy-8-(methylsulfanyl)-2-oxooctanoate (rxn41999)
Consumed in:
- H+ + 3-carboxy-8-(methylsulfanyl)-2-oxooctanoate => CO2 + 8-Methylthio-2-octanoic acid (rxn47369)